Glycerophosphodiester phosphodiesterase 1 (gene GDE1, UniProt Q9NZC3, HMDBP07388, locus 16p12-p11.2); also called Membrane-interacting protein of RGS16, RGS16-interacting membrane protein

Organism: Homo sapiens
EC: 3.1.4.44, 3.1.4.-
Location: Cytoplasm; Membrane; Multi- pass membrane protein
General function: Involved in glycerophosphodiester phosphodiesterase activity
Specific function: Has glycerophosphoinositol phosphodiesterase activity. Has little or no activity towards glycerophosphocholine. GDE1 activity can be modulated by G-protein signaling pathways (By similarity).
Domains: GDPD (PF03009)

Associated metabolites
Glycerophosphocholine; Glycerylphosphorylethanolamine; Glycerol 3-phosphate; Magnesium; Choline; Ethanolamine; Water; Glycerophosphoinositol; myo-Inositol

Pathways
Phospholipid Biosynthesis (SMP00025)

Gene Ontology
Biological process: lipid metabolic process; glycerol metabolic process
Cellular component: integral to membrane; cytoplasm
Function: glycerophosphodiester phosphodiesterase activity; phosphoric diester hydrolase activity; phosphoric ester hydrolase activity; hydrolase activity, acting on ester bonds; hydrolase activity; catalytic activity
Molecular function: glycerophosphodiester phosphodiesterase activity; glycerophosphoinositol glycerophosphodiesterase activity; metal ion binding
Process: glycerol metabolic process; alditol metabolic process; polyol metabolic process; lipid metabolic process; alcohol metabolic process; small molecule metabolic process; primary metabolic process; metabolic process

References
PMID 15489334, PMID 10493829, PMID 10760272, PMID 16472945